Reaction: 1,2-Diacyl-sn-glycerol(20:5(5Z,8Z,11Z,14Z,17Z)/20:5(5Z,8Z,11Z,14Z,17Z)) (MNXM1091561) + Phosphatidylethanolamine(18:2(9Z,12Z)/18:2(9Z,12Z)) (MNXM1093887) = 1-18:2(9Z,12Z)-2-lysophosphatidylethanolamine (MNXM1091656) + Triacylglycerol (20:5(5Z,8Z,11Z,14Z,17Z)/20:5(5Z,8Z,11Z,14Z,17Z)/18:2(9Z,12Z)) (MNXM1094229)
Not balanced or not checked.
Compounds:
- 1,2-Diacyl-sn-glycerol(20:5(5Z,8Z,11Z,14Z,17Z)/20:5(5Z,8Z,11Z,14Z,17Z)) (MNXM1091561; biggM:12dgr205n3)
- Phosphatidylethanolamine(18:2(9Z,12Z)/18:2(9Z,12Z)) (MNXM1093887; biggM:pe182_9_12)
- 1-18:2(9Z,12Z)-2-lysophosphatidylethanolamine (MNXM1091656; biggM:1agpe182)
- Triacylglycerol (20:5(5Z,8Z,11Z,14Z,17Z)/20:5(5Z,8Z,11Z,14Z,17Z)/18:2(9Z,12Z)) (MNXM1094229; biggM:tag205n3205n3182n6)

The same reaction in each source database:
- BiGG: 1-18:2(9Z,12Z)-2-lysophosphatidylethanolamine + Triacylglycerol (20:5(5Z,8Z,11Z,14Z,17Z)/20:5(5Z,8Z,11Z,14Z,17Z)/18:2(9Z,12Z)) = 1,2-Diacyl-sn-glycerol(20:5(5Z,8Z,11Z,14Z,17Z)/20:5(5Z,8Z,11Z,14Z,17Z)) + Phosphatidylethanolamine(18:2(9Z,12Z)/18:2(9Z,12Z))

Names: Phospholipid: diacylglycerol acyltransferase (20:5(5Z,8Z,11Z,14Z,17Z)/20:5(5Z,8Z,11Z,14Z,17Z)/18:2(9Z,12Z))

Source identifiers: BiGG PLDAGAT_EPA_EPA_LNA_PE_13_c
MetaNetX MNXR161159
